Reaction: (2E)-hexenoyl-CoA (MNXM1104717) = (3Z)-hexenoyl-CoA (MNXM1364160)
Mass and charge balanced.
Compounds:
- (2E)-hexenoyl-CoA (MNXM1104717; chebi:62077), C27H40N7O17P3S, charge -4, SMILES CCC/C=C/C(=O)SCCNC(=O)CCNC(=O)[C@H](O)C(C)(C)COP(=O)([O-])OP(=O)([O-])OC[C@H]1O[C@@H](N2C=NC3=C2N=CN=C3N)[C@H](O)[C@@H]1OP(=O)([O-])[O-]
- (3Z)-hexenoyl-CoA (MNXM1364160; chebi:85415), C27H40N7O17P3S, charge -4, SMILES CC/C=C\CC(=O)SCCNC(=O)CCNC(=O)[C@H](O)C(C)(C)COP(=O)([O-])OP(=O)([O-])OC[C@H]1O[C@@H](N2C=NC3=C2N=CN=C3N)[C@H](O)[C@@H]1OP(=O)([O-])[O-]

The same reaction in each source database:
- BiGG: Trans-Hex-2-enoyl-CoA = 3-Hexenoyl Coenzyme A
- Rhea: (3Z)-hexenoyl-CoA = (2E)-hexenoyl-CoA
- SABIO-RK: cis-3-Hexenoyl-CoA = trans-Hex-2-enoyl-CoA
- VMH: 3-hexenoylcoa => trans-Hex-2-enoyl-CoA

Names: Isomerization (C6:1), Mitochondrial; Isomerization (C6:1), Peroxisomal; Delta(3)-Delta(2)-enoyl-CoA isomerase
EC numbers: 5.3.3; 5.3.3.8 (Delta(3)-Delta(2)-enoyl-CoA isomerase)
Source identifiers: BiGG FAOXC61m, BiGG FAOXC61x, Rhea 45748, SABIO-RK 9707, VMH FAOXC61m, VMH FAOXC61x
MetaNetX MNXR197275
